Organism: Streptococcus pyogenes serotype M28 (strain MGAS6180)

Sub-pathway: L-seryl-tRNA(Sec) from L-serine and tRNA(Sec)
Step 1 of 1: Serine--tRNA ligase, gene serS (M28_Spy1472), UniProt Q48RS8, EC 6.1.1.11
  tRNA(Ser) + L-serine + ATP = L-seryl-tRNA(Ser) + AMP + diphosphate + H(+) [RHEA:12292]
  tRNA(Sec) + L-serine + ATP = L-seryl-tRNA(Sec) + AMP + diphosphate + H(+) [RHEA:42580]
  Location: Cytoplasm
  Function: Catalyzes the attachment of serine to tRNA(Ser). Is also able to aminoacylate tRNA(Sec) with serine, to form the misacylated tRNA L-seryl-tRNA(Sec), which will be further converted into selenocysteinyl-tRNA(Sec).
  Evidence for the pathway: by sequence model

Pathway: selenocysteinyl-tRNA(Sec) biosynthesis (aminoacyl-trna biosynthesis) in Streptococcus pyogenes serotype M28 (strain MGAS6180).
